Text mining of the figure suggests these Homo sapiens genes: BDNF, RHOA, RAP1B, CDC42, RAC1, GSK3B, APC

Caption: Coordination of extracellular and intracellular signaling regulates cytoskeletal dynamics and axon formation. Overview of selected signaling pathways that may initiate neuronal polarization and axon specification. BDNF signaling (blue) leads to activation of PKA/LKB1/SAD A/B signaling that regulates the stability of microtubules and induces axon formation. The PI3K/PIP3/Akt/GSK-3β pathway (purple) regulates MAPs and the stability of microtubules. Another signaling branch activates Rap1B and the Rho GTPases Cdc42 and Rac1. Signals from both of these GTPases regulate actin dynamics via WASP/WAVE (red) or PAK-cofilin pathways (green). Rac1 may also regulate microtubules by regulating the microtubule destabilizer Op18/Stathmin. Apart from being downstream of PI3K signaling, Cdc42 and Rac1 may be activated by other signals (potential green and red plasma membrane [PM] receptors). Another molecule implicated in axon development is RhoA, which might regulate actin via the LIMK/cofilin pathway (green) or microtubule dynamics via ROCK signaling to MAPs (orange).
Paper: Neuronal Polarity. Sabina Tahirovic, et al. Cold Spring Harb Perspect Biol. 2009 Sep;1(3):a001644. PMC2773638, Figure 4
Pathway figure: Coordination of extracellular and intracellular signaling regulates cytoskeletal dynamics and axon formation
